Organism: Homo sapiens
Source: miRTarBase
Content: experimentally tested microRNA to target interactions; genes are those of the organism named

Repressed targets with strong evidence (2):
- GPC5 (glypican 5): Luciferase reporter assay, qRT-PCR, Western blot (site ACAUACAA, UGUAUGU); PMID 27554041
- DGUOK (deoxyguanosine kinase): Luciferase reporter assay (site CACACCCCAAAACACAUACAU, UCCCCAUGCGCACACACAUACAC); PMID 24158111

Weak evidence from HITS-CLIP, PMID 19536157 (2):
RAB31, UGT2B4

Weak evidence from HITS-CLIP, PMID 21572407 (3):
HACE1, ADAMTS9, SLC25A12

Weak evidence from HITS-CLIP, PMID 23313552 (3):
ANKRD13A, NFIC, ZNF208

Weak evidence from HITS-CLIP, PMID 23824327 (8):
- FGF5 (fibroblast growth factor 5)
- GATM (glycine amidinotransferase)
- CLN8 (CLN8 transmembrane ER and ERGIC protein)
- POLA2 (DNA polymerase alpha 2, accessory subunit)
- NECAB1 (N-terminal EF-hand calcium binding protein 1)
- IGF1 (insulin like growth factor 1)
- MX2 (MX dynamin like GTPase 2)
- KCNK6 (potassium two pore domain channel subfamily K member 6)

Weak evidence from HITS-CLIP, PMID 24906430 (7):
- BNC2 (basonuclin zinc finger protein 2)
- C12orf60 (chromosome 12 open reading frame 60)
- CDH6 (cadherin 6)
- LPP (LIM domain containing preferred translocation partner in lipoma)
- SATB1 (SATB homeobox 1)
- SPATA6 (spermatogenesis associated 6)
- ZNF860 (zinc finger protein 860)

Weak evidence from HITS-CLIP, PMID 27418678 (18):
- SMIM21 (small integral membrane protein 21)
- TACR3 (tachykinin receptor 3)
- TBCK (TBC1 domain containing kinase)
- ARHGEF9 (Cdc42 guanine nucleotide exchange factor 9)
- SDK2 (sidekick cell adhesion molecule 2)
- EOGT (EGF domain specific O-linked N-acetylglucosamine transferase)
- ZNF551 (zinc finger protein 551)
- UBE2E3 (ubiquitin conjugating enzyme E2 E3)
- RBBP9 (RB binding protein 9, serine hydrolase)
- LRP2BP (LRP2 binding protein)
- ZDHHC15 (zDHHC palmitoyltransferase 15)
- RSPO1 (R-spondin 1)
- GLP1R (glucagon like peptide 1 receptor)
- MYO5A (myosin VA)
- TLR5 (toll like receptor 5)
- GLCCI1 (glucocorticoid induced 1)
- KCNQ3 (potassium voltage-gated channel subfamily Q member 3)
- NEUROD2 (neuronal differentiation 2)

Weak evidence from PAR-CLIP, HITS-CLIP, PMID 21572407 (16):
CYP4V2, HHIP, MMADHC, CHORDC1, TAOK1, ATP7A, UBR3, AMER1, OSBPL9, ARHGAP42, ITGA1, EPHA1, ADH1B, SSPN, RRAGC, GABRG1

Weak evidence from PAR-CLIP, PMID 20371350 (17):
- CTSE (cathepsin E)
- DCAF8 (DDB1 and CUL4 associated factor 8)
- DEK (DEK proto-oncogene)
- DMD (dystrophin)
- FLVCR1 (FLVCR choline and heme transporter 1)
- IGFBP5 (insulin like growth factor binding protein 5)
- KCNJ6 (potassium inwardly rectifying channel subfamily J member 6)
- LRRC58 (leucine rich repeat containing 58)
- RGS5 (regulator of G protein signaling 5)
- SHH (sonic hedgehog signaling molecule)
- SIGMAR1 (sigma receptor chaperone 1)
- SYT9 (synaptotagmin 9)
- TRIM13 (tripartite motif containing 13)
- ZFHX2 (zinc finger homeobox 2)
- ZNF107 (zinc finger protein 107)
- ZNF195 (zinc finger protein 195)
- ZNF35 (zinc finger protein 35)

Weak evidence from PAR-CLIP, PMID 21572407 (34):
DYRK2 ABI2 MAPRE2 ACTA1 AR KIAA1143 PLCB1 GPBP1L1 ENTPD5 CERCAM GXYLT2 OPCML TMTC3 LCOR LHFPL2 PLP1 MBNL2 IGLON5 TMEM106C MKLN1 EDA2R TRAF5 NUCKS1 FBXO28 KATNAL1
FREM2 PROX1 APP DGKH CBX1 GDE1 SPARC BRWD3 PCDH11Y

Weak evidence from PAR-CLIP, PMID 22012620 (1):
RPL28

Weak evidence from PAR-CLIP, PMID 22100165 (1):
C1D

Weak evidence from PAR-CLIP, PMID 23446348 (59):
GLRX2 TMEM106B WDR72 SLC35E3 SPSB1 TMEM132B POPDC1 CSMD1 GRIN2B PURA CYGB SEC23IP PGBD4 CCDC38 BRCC3 NRF1 ELF2 ZNF711 CALHM5 CREB1 KCNJ3 PAPSS2 HMGXB4 SV2B AMMECR1
PLEKHA3 NELL2 ENTHD1 EFCAB11 IFTAP UBXN2B CLEC2D ZNF268 DOCK7 CSRNP3 DMAC2L TSPAN2 HNRNPA0 RBM22 ETV6 KLHL15 DUSP7 PMAIP1 KCNK12 CFL2 KANSL1L VEGFA ZSWIM6 MYADM TECRL
RIC8B EPHA5 SENP1 USP25 ASB11 STARD8 LHFPL5 PPP4R2 ZNF333

Weak evidence from PAR-CLIP, PMID 23592263 (12):
AKT3, AZIN1, KPNA2, LINC02872, NDUFC2-KCTD14, NT5C1B, NT5C1B-RDH14, PATL1, PEX26, PRKAA1, ZFX, ZNF449

Weak evidence from PAR-CLIP, PMID 24398324 (2):
- THBS1 (thrombospondin 1)
- ZBTB34 (zinc finger and BTB domain containing 34)

Weak evidence from PAR-CLIP, PMID 26701625 (4):
DIAPH1, SESN1, SHANK3, SMTN

Weak evidence from PAR-CLIP, PMID 27292025 (1):
- ACVR2B (activin A receptor type 2B)

microRNA: hsa-miR-297
